(7Z)-tetradecenoyl-CoA + oxidized [electron-transfer flavoprotein] + H(+) = (2E,7Z)-tetradecadienoyl-CoA + reduced [electron-transfer flavoprotein]
Rhea reaction RHEA:82939

Left side:
- (7Z)-tetradecenoyl-CoA [(Z)-tetradec-7-enoyl-CoA(4−)]: CHEBI:232643; formula C35H56N7O17P3S, charge -4; SMILES CCCCCC/C=C\CCCCCC(=O)SCCNC(=O)CCNC(=O)[C@H](O)C(C)(C)COP(=O)([O-])OP(=O)([O-])OC[C@H]1O[C@@H](n2cnc3c(N)ncnc32)[C@H](O)[C@@H]1OP(=O)([O-])[O-]
- oxidized [electron-transfer flavoprotein]: GENERIC:10685; reactive part FAD (CHEBI:57692)
- H(+) [hydron]: CHEBI:15378; formula H, charge 1; SMILES [H+]
Right side:
- (2E,7Z)-tetradecadienoyl-CoA [(E,Z)-tetradeca-2,7-dienoyl-CoA(4−)]: CHEBI:232680; formula C35H54N7O17P3S, charge -4; SMILES CCCCCC/C=C\CCC/C=C/C(=O)SCCNC(=O)CCNC(=O)[C@H](O)C(C)(C)COP(=O)([O-])OP(=O)([O-])OC[C@H]1O[C@@H](n2cnc3c(N)ncnc32)[C@H](O)[C@@H]1OP(=O)([O-])[O-]
- reduced [electron-transfer flavoprotein]: GENERIC:10686; reactive part FADH2 (CHEBI:58307)
Reaction SMILES (left to right): CCCCCC/C=C\CCCCCC(=O)SCCNC(=O)CCNC(=O)[C@H](O)C(C)(C)COP(=O)([O-])OP(=O)([O-])OC[C@H]1O[C@@H](N2C=NC3=C2N=CN=C3N)[C@H](O)[C@@H]1OP(=O)([O-])[O-].CC1=CC2=C(C=C1C)N(C[C@H](O)[C@H](O)[C@H](O)COP(=O)([O-])OP(=O)([O-])OC[C@H]1O[C@@H](N3C=NC4=C3N=CN=C4N)[C@H](O)[C@@H]1O)C1=NC(=O)[N-]C(=O)C1=N2.[H+]>>CCCCCC/C=C\CCC/C=C/C(=O)SCCNC(=O)CCNC(=O)[C@H](O)C(C)(C)COP(=O)([O-])OP(=O)([O-])OC[C@H]1O[C@@H](N2C=NC3=C2N=CN=C3N)[C@H](O)[C@@H]1OP(=O)([O-])[O-].CC1=CC2=C(C=C1C)N(C[C@H](O)[C@H](O)[C@H](O)COP(=O)([O-])OP(=O)([O-])OC[C@H]1O[C@@H](N3C=NC4=C3N=CN=C4N)[C@H](O)[C@@H]1O)C1=C(N2)C(=O)NC(=O)N1
Status: preliminary, chemically balanced.
Gene Ontology function: GO:0004466 long-chain fatty acyl-CoA dehydrogenase activity
Comment: Inferred from experimental evidence in parent RHEA:17721.
Specific form of: a long-chain 2,3-saturated fatty acyl-CoA + oxidized [electron-transfer flavoprotein] + H(+) = a long-chain (2E)-enoyl-CoA + reduced [electron-transfer flavoprotein] (RHEA:17721)

Enzymes curated in Swiss-Prot (13 proteins, 6 organisms):
- Bos taurus (Bovine): ACADVL, Very long-chain specific acyl-CoA dehydrogenase, mitochondrial (P48818; physiological direction left-to-right; by similarity)
- Homo sapiens (Human): ACADL, Long-chain specific acyl-CoA dehydrogenase, mitochondrial (P28330; physiological direction left-to-right; curator inference; PMID:17564966); ACADVL, Very long-chain acyl-CoA dehydrogenase, mitochondrial (P49748; physiological direction left-to-right; curator inference; PMID:17564966); ACAD9, Complex I assembly factor ACAD9, mitochondrial (Q9H845; physiological direction left-to-right; curator inference; PMID:16020546, PMID:17564966)
- Macaca fascicularis (Crab-eating macaque) (Cynomolgus monkey): ACADL, Long-chain specific acyl-CoA dehydrogenase, mitochondrial (Q60HI0; physiological direction left-to-right; by similarity); ACADVL, Very long-chain specific acyl-CoA dehydrogenase, mitochondrial (Q8HXY7; physiological direction left-to-right; by similarity)
- Mus musculus (Mouse): Acadvl, Very long-chain specific acyl-CoA dehydrogenase, mitochondrial (P50544; physiological direction left-to-right; by similarity); Acadl, Long-chain specific acyl-CoA dehydrogenase, mitochondrial (P51174; physiological direction left-to-right; by similarity); Acad9, Complex I assembly factor ACAD9, mitochondrial (Q8JZN5; physiological direction left-to-right; by similarity)
- Rattus norvegicus (Rat): Acad9, Complex I assembly factor ACAD9, mitochondrial (B1WC61; physiological direction left-to-right; by similarity); Acadl, Long-chain specific acyl-CoA dehydrogenase, mitochondrial (P15650; physiological direction left-to-right; by similarity); Acadvl, Very long-chain specific acyl-CoA dehydrogenase, mitochondrial (P45953; physiological direction left-to-right; by similarity)
- Sus scrofa (Pig): ACADL, Long-chain specific acyl-CoA dehydrogenase, mitochondrial (P79274; physiological direction left-to-right; by similarity)

Literature: PMID:26474213
